Compound: tRNA containing N1-methyladenine
KEGG compound C04156

[Properties]
* Formula: C11H16N5O7P(C5H8O6PR)n(C5H8O6PR)n

[Reactions]
* S-Adenosyl-L-methionine + tRNA adenine <=> S-Adenosyl-L-homocysteine + tRNA containing N1-methyladenine (R00596)

[Cross-references]
* PubChem: 6840
